Adipose Tissue NAD+ Biology in Obesity and Insulin Resistance: From Mechanism to Therapy
Adipose Tissue NAD+ Biology in Obesity and Insulin Resistance: From Mechanism to Therapy. Shintaro Yamaguchi, et al. Bioessays. ;39(5):10.1002/bies.201600227. PMC5469033, Figure 1

NAD+ biosynthesis is mediated by multiple enzymatic reactions. In mammals, nicotinamide phosphoribosyltransferase (NAMPT) functions as the rate-limiting enzyme in mammalian NAD+biosynthetic pathway from the point of nicotinamide. NAMPT-mediated NAD+ biosynthesis critically regulates metabolic function through key NAD+-consuming enzymes, such as poly ADP ribose polymerases (PARPs), sirtuins, and CD38, in a tissue-dependent manner. See the text for the details and references. Abbreviations: NMNAT, nicotinamide/nicotinic acid mononucleotide adenylyltransferase; NRK, nicotinamide riboside kinase; NAPRT, nicotinic acid phosphoribosyltransferase; NADS, NAD+ synthase; PRPP; 5-phosphoribosyl 1-pyrophosphate.

Possible Homo sapiens genes, matched automatically to the figure's text: NRK, SIRT3, SIRT5, SIRT2, SIRT1, SIRT6, SIRT4, SIRT7, NAMPT, CD38, NAPRT
